GulR regulon
Bradyrhizobium japonicum USDA 110, RegPrecise 3

Biological process: Glucarate utilization; Galactarate utilization
Regulator family: LysR
Regulator locus tag: blr5870
Regulog: GulR - Rhizobiales
Regulator type: Transcription factor
Size: 9 genes in 5 operons
Method: comparative genomics reconstruction; positions are relative to the first gene's start codon

Regulated operons:
Operon uxuF
  Site: ACCGATACCATTTCGGCATCGAT at -42 (score 5.8)
  uxuF (blr0368): Predicted uronate lactonase, PF10282 family
Operon kdgD-gudD-kgsD-garD
  Site: ATTGATGCTGATTTCGCATCGGT at -128 (score 5.4)
  kdgD (blr5871): 5-dehydro-4-deoxyglucarate dehydratase (EC 4.2.1.41)
  gudD (blr5872): Glucarate dehydratase (EC 4.2.1.40)
  kgsD (blr5873): Alpha-ketoglutaric semialdehyde dehydrogenase (EC 1.2.1.26)
  garD (blr5874): D-galactarate dehydratase (EC 4.2.1.42)
Operon gulR
  Site: ATTCATCTAAGGCATGTATCGAT at -21 (score 5)
  gulR (blr5870): Predicted glucarate/galactarate utilization regulator, LysR family
Operon gudP
  Site: ATCAATCCAAAAACGGCATCGAT at -107 (score 6.1)
  gudP (blr5869): D-glucarate permease / D-galactarate permease
Operon uxuP2-uxuQM
  Sites: ATCAATCTGCGTTCGGCATTGAT at -151 (score 4.8); ATCCATACCTGAATTGGATCGAT at -130 (score 5.7)
  uxuP2 (bll6551): Predicted glucuronate /galacturonate TRAP-type transporter, periplasmic component
  uxuQM (bll6550): Predicted glucuronate /galacturonate TRAP-type transporter, small permease component / large permease component
